Curated chemical-gene interactions, Comparative Toxicogenomics Database
Organism: organism not stated

Interactions in context:
- the compound promotes the reaction [[XDH protein results in increased reduction of Nitric Oxide] which results in increased chemical synthesis of Nitrous Oxide] (PMID 19301825)

Compound: 2,6-dimethyl-1,4-benzoquinone (MeSH C035577)
